Ortholog: proton-transporting V-type ATPase complex assembly regulator
KEGG ortholog K26238
Symbol: TMEM9

[Functional classification]
* KEGG Orthology (KO) > Brite Hierarchies > Protein families: signaling and cellular processes > Transporters
* Transporters > Other transporters > Accessory factors involved in transport

[Genes in model organisms]
* Homo sapiens (human): TMEM9
* Mus musculus (house mouse): Tmem9
* Drosophila melanogaster (fruit fly): CG1161
* Caenorhabditis elegans (nematode): R12C12.6
* Rattus norvegicus (rat): Tmem9
* Danio rerio (zebrafish): tmem9

[Cross-references]
* TC: 8.A.123.1

[References]
* Jung YS et al. TMEM9 promotes intestinal tumorigenesis through vacuolar-ATPase-activated Wnt/beta-catenin signalling. Nat Cell Biol 20:1421-1433 (2018) doi:10.1038/s41556-018-0219-8
* Kveine M et al. Characterization of the novel human transmembrane protein 9 (TMEM9) that localizes to lysosomes and late endosomes. Biochem Biophys Res Commun 297:912-7 (2002) doi:10.1016/s0006-291x(02)02228-3
